The Conical Nanopore (ConNP) Family (TC 1.D.69)
===============================================

Transporter Classification Database family. Class 1: Channels/Pores; subclass 1.D: Non-Ribosomally Synthesized Channels.

Ion current rectification (ICR) refers to the asymmetric potential-dependent rate of the passage of solution ions through a nanopore, giving rise to electrical current-voltage characteristics that mimic those of a solid-state electrical diode. Synthetic nanopores of various geometries, fabricated in membranes, have been investigated to understand fundamental aspects of ion transport. ICR requires an asymmetric electrical double layer within the nanopore, producing an accumulation or depletion of charge-carrying ions at opposite voltage polarities. Lan et al. 2016 reviewed investigations based on experiments using conical nanopores (10-300 nm tip opening). Measurable fluid flow in nanopores can be induced either using external pressure forces, electrically via electroosmotic forces, or by a combination of these two forces. Pressure-driven flow can alter the electrical properties of nanopores and vice versa. Nonlinear electrical properties of conical nanopores can impart novel and useful flow phenomena. Electroosmotic flow, which depends on the magnitude of the ion fluxes within the double layer of the nanopore, is coupled to the accumulation/depletion of ions. Rectification can be used to electrically pump fluids with precise control across membranes containing conical pores via the application of a symmetric sinusoidal voltage. Nanopore-based negative differential resistance is sensitive to the surface charge near the nanopore opening, suggesting applications in chemical sensing (Lan et al. 2016). Scalable nanocone membranes enable ultra-fast cation permeation (Na+ = 8.4x vs. Mg2+ = 1.4x) and high ion charge selectivity (Na+ /Mg2+ =6x) compared to the commercial state-of-the-art permselective membrane owing to negligible surface resistance and positively charged conical pore walls (Shehzad et al. 2019).